N(7)-methylguanine-tRNA biosynthesis in Pseudomonas aeruginosa (strain ATCC 15692 / DSM 22644 / CIP 104116 / JCM 14847 / LMG 12228 / 1C / PRS 101 / PAO1)

Class: tRNA modification

Member: tRNA (guanine-N(7)-)-methyltransferase, gene trmB (PA0382), UniProt Q9I6B3, EC 2.1.1.33
  guanosine(46) in tRNA + S-adenosyl-L-methionine = N(7)-methylguanosine(46) in tRNA + S-adenosyl-L-homocysteine [RHEA:42708]
  Function: Catalyzes the formation of N(7)-methylguanine at position 46 (m7G46) in tRNA.
  Evidence for the pathway: by sequence model
